Reactions recorded in HMDB (Homo sapiens)

2-{4-[5,6-dihydroxy-7-(3-methylbut-2-en-1-yl)-1-benzofuran-2-yl]-2,6-dihydroxyphenyl}-6-(2,4-dihydroxyphenyl)-4-methylcyclohex-3-ene-1-carboxylic acid = 6-[2-(6-carboxy-5-{4-[5,6-dihydroxy-7-(3-methylbut-2-en-1-yl)-1-benzofuran-2-yl]-2,6-dihydroxyphenyl}-3-methylcyclohex-3-en-1-yl)-5-hydroxyphenoxy]-3,4,5-trihydroxyoxane-2-carboxylic acid
2-{4-[5,6-dihydroxy-7-(3-methylbut-2-en-1-yl)-1-benzofuran-2-yl]-2,6-dihydroxyphenyl}-6-(2,4-dihydroxyphenyl)-4-methylcyclohex-3-ene-1-carboxylic acid = 6-[(2-{4-[6-carboxy-5-(2,4-dihydroxyphenyl)-3-methylcyclohex-2-en-1-yl]-3,5-dihydroxyphenyl}-5-hydroxy-7-(3-methylbut-2-en-1-yl)-1-benzofuran-6-yl)oxy]-3,4,5-trihydroxyoxane-2-carboxylic acid
2-{4-[5,6-dihydroxy-7-(3-methylbut-2-en-1-yl)-1-benzofuran-2-yl]-2,6-dihydroxyphenyl}-6-(2,4-dihydroxyphenyl)-4-methylcyclohex-3-ene-1-carboxylic acid = 6-(2-{4-[5,6-dihydroxy-7-(3-methylbut-2-en-1-yl)-1-benzofuran-2-yl]-2,6-dihydroxyphenyl}-6-(2,4-dihydroxyphenyl)-4-methylcyclohex-3-ene-1-carbonyloxy)-3,4,5-trihydroxyoxane-2-carboxylic acid
2-{2,6-dihydroxy-4-[6-hydroxy-7-(3-methylbut-2-en-1-yl)-1-benzofuran-2-yl]phenyl}-6-(2,4-dihydroxyphenyl)-5-hydroxy-4-methylcyclohex-3-ene-1-carboxylic acid = 6-{2-[6-carboxy-5-(2,4-dihydroxyphenyl)-4-hydroxy-3-methylcyclohex-2-en-1-yl]-3-hydroxy-5-[6-hydroxy-7-(3-methylbut-2-en-1-yl)-1-benzofuran-2-yl]phenoxy}-3,4,5-trihydroxyoxane-2-carboxylic acid
2-{2,6-dihydroxy-4-[6-hydroxy-7-(3-methylbut-2-en-1-yl)-1-benzofuran-2-yl]phenyl}-6-(2,4-dihydroxyphenyl)-5-hydroxy-4-methylcyclohex-3-ene-1-carboxylic acid = 6-[4-(6-carboxy-5-{2,6-dihydroxy-4-[6-hydroxy-7-(3-methylbut-2-en-1-yl)-1-benzofuran-2-yl]phenyl}-2-hydroxy-3-methylcyclohex-3-en-1-yl)-3-hydroxyphenoxy]-3,4,5-trihydroxyoxane-2-carboxylic acid
2-{2,6-dihydroxy-4-[6-hydroxy-7-(3-methylbut-2-en-1-yl)-1-benzofuran-2-yl]phenyl}-6-(2,4-dihydroxyphenyl)-5-hydroxy-4-methylcyclohex-3-ene-1-carboxylic acid = 6-[2-(6-carboxy-5-{2,6-dihydroxy-4-[6-hydroxy-7-(3-methylbut-2-en-1-yl)-1-benzofuran-2-yl]phenyl}-2-hydroxy-3-methylcyclohex-3-en-1-yl)-5-hydroxyphenoxy]-3,4,5-trihydroxyoxane-2-carboxylic acid
2-{2,6-dihydroxy-4-[6-hydroxy-7-(3-methylbut-2-en-1-yl)-1-benzofuran-2-yl]phenyl}-6-(2,4-dihydroxyphenyl)-5-hydroxy-4-methylcyclohex-3-ene-1-carboxylic acid = 6-[(2-{4-[6-carboxy-5-(2,4-dihydroxyphenyl)-4-hydroxy-3-methylcyclohex-2-en-1-yl]-3,5-dihydroxyphenyl}-7-(3-methylbut-2-en-1-yl)-1-benzofuran-6-yl)oxy]-3,4,5-trihydroxyoxane-2-carboxylic acid
2-{2,6-dihydroxy-4-[6-hydroxy-7-(3-methylbut-2-en-1-yl)-1-benzofuran-2-yl]phenyl}-6-(2,4-dihydroxyphenyl)-5-hydroxy-4-methylcyclohex-3-ene-1-carboxylic acid = 6-(2-{2,6-dihydroxy-4-[6-hydroxy-7-(3-methylbut-2-en-1-yl)-1-benzofuran-2-yl]phenyl}-6-(2,4-dihydroxyphenyl)-5-hydroxy-4-methylcyclohex-3-ene-1-carbonyloxy)-3,4,5-trihydroxyoxane-2-carboxylic acid
2-{2,6-dihydroxy-4-[6-hydroxy-7-(3-methylbut-2-en-1-yl)-1-benzofuran-2-yl]phenyl}-6-(2,4-dihydroxyphenyl)-5-hydroxy-4-methylcyclohex-3-ene-1-carboxylic acid = 2-{2,6-dihydroxy-4-[6-hydroxy-7-(3-methylbut-2-en-1-yl)-1-benzofuran-2-yl]phenyl}-6-(2,4-dihydroxyphenyl)-4-methyl-5-(sulfooxy)cyclohex-3-ene-1-carboxylic acid
2-{2,6-dihydroxy-4-[6-hydroxy-7-(4-hydroxy-3-methylbut-2-en-1-yl)-1-benzofuran-2-yl]phenyl}-6-(2,4-dihydroxyphenyl)-4-methylcyclohex-3-ene-1-carboxylic acid = 6-{2-[6-carboxy-5-(2,4-dihydroxyphenyl)-3-methylcyclohex-2-en-1-yl]-3-hydroxy-5-[6-hydroxy-7-(4-hydroxy-3-methylbut-2-en-1-yl)-1-benzofuran-2-yl]phenoxy}-3,4,5-trihydroxyoxane-2-carboxylic acid
2-{2,6-dihydroxy-4-[6-hydroxy-7-(4-hydroxy-3-methylbut-2-en-1-yl)-1-benzofuran-2-yl]phenyl}-6-(2,4-dihydroxyphenyl)-4-methylcyclohex-3-ene-1-carboxylic acid = 6-[4-(6-carboxy-5-{2,6-dihydroxy-4-[6-hydroxy-7-(4-hydroxy-3-methylbut-2-en-1-yl)-1-benzofuran-2-yl]phenyl}-3-methylcyclohex-3-en-1-yl)-3-hydroxyphenoxy]-3,4,5-trihydroxyoxane-2-carboxylic acid
2-{2,6-dihydroxy-4-[6-hydroxy-7-(4-hydroxy-3-methylbut-2-en-1-yl)-1-benzofuran-2-yl]phenyl}-6-(2,4-dihydroxyphenyl)-4-methylcyclohex-3-ene-1-carboxylic acid = 6-[2-(6-carboxy-5-{2,6-dihydroxy-4-[6-hydroxy-7-(4-hydroxy-3-methylbut-2-en-1-yl)-1-benzofuran-2-yl]phenyl}-3-methylcyclohex-3-en-1-yl)-5-hydroxyphenoxy]-3,4,5-trihydroxyoxane-2-carboxylic acid
2-{2,6-dihydroxy-4-[6-hydroxy-7-(4-hydroxy-3-methylbut-2-en-1-yl)-1-benzofuran-2-yl]phenyl}-6-(2,4-dihydroxyphenyl)-4-methylcyclohex-3-ene-1-carboxylic acid = 6-[(2-{4-[6-carboxy-5-(2,4-dihydroxyphenyl)-3-methylcyclohex-2-en-1-yl]-3,5-dihydroxyphenyl}-7-(4-hydroxy-3-methylbut-2-en-1-yl)-1-benzofuran-6-yl)oxy]-3,4,5-trihydroxyoxane-2-carboxylic acid
2-{2,6-dihydroxy-4-[6-hydroxy-7-(4-hydroxy-3-methylbut-2-en-1-yl)-1-benzofuran-2-yl]phenyl}-6-(2,4-dihydroxyphenyl)-4-methylcyclohex-3-ene-1-carboxylic acid = 6-(2-{2,6-dihydroxy-4-[6-hydroxy-7-(4-hydroxy-3-methylbut-2-en-1-yl)-1-benzofuran-2-yl]phenyl}-6-(2,4-dihydroxyphenyl)-4-methylcyclohex-3-ene-1-carbonyloxy)-3,4,5-trihydroxyoxane-2-carboxylic acid
2-{2,6-dihydroxy-4-[6-hydroxy-7-(4-hydroxy-3-methylbut-2-en-1-yl)-1-benzofuran-2-yl]phenyl}-6-(2,4-dihydroxyphenyl)-4-methylcyclohex-3-ene-1-carboxylic acid = 2-(2,6-dihydroxy-4-{6-hydroxy-7-[3-methyl-4-(sulfooxy)but-2-en-1-yl]-1-benzofuran-2-yl}phenyl)-6-(2,4-dihydroxyphenyl)-4-methylcyclohex-3-ene-1-carboxylic acid
2-(2,6-dihydroxy-4-{6-hydroxy-7-[(2E)-4-hydroxy-3-methylbut-2-en-1-yl]-1-benzofuran-2-yl}phenyl)-6-(2,4-dihydroxyphenyl)-4-methylcyclohex-3-ene-1-carboxylic acid = 6-{2-[6-carboxy-5-(2,4-dihydroxyphenyl)-3-methylcyclohex-2-en-1-yl]-3-hydroxy-5-{6-hydroxy-7-[(2E)-4-hydroxy-3-methylbut-2-en-1-yl]-1-benzofuran-2-yl}phenoxy}-3,4,5-trihydroxyoxane-2-carboxylic acid
2-(2,6-dihydroxy-4-{6-hydroxy-7-[(2E)-4-hydroxy-3-methylbut-2-en-1-yl]-1-benzofuran-2-yl}phenyl)-6-(2,4-dihydroxyphenyl)-4-methylcyclohex-3-ene-1-carboxylic acid = 6-{4-[6-carboxy-5-(2,6-dihydroxy-4-{6-hydroxy-7-[(2E)-4-hydroxy-3-methylbut-2-en-1-yl]-1-benzofuran-2-yl}phenyl)-3-methylcyclohex-3-en-1-yl]-3-hydroxyphenoxy}-3,4,5-trihydroxyoxane-2-carboxylic acid
2-(2,6-dihydroxy-4-{6-hydroxy-7-[(2E)-4-hydroxy-3-methylbut-2-en-1-yl]-1-benzofuran-2-yl}phenyl)-6-(2,4-dihydroxyphenyl)-4-methylcyclohex-3-ene-1-carboxylic acid = 6-{2-[6-carboxy-5-(2,6-dihydroxy-4-{6-hydroxy-7-[(2E)-4-hydroxy-3-methylbut-2-en-1-yl]-1-benzofuran-2-yl}phenyl)-3-methylcyclohex-3-en-1-yl]-5-hydroxyphenoxy}-3,4,5-trihydroxyoxane-2-carboxylic acid
2-(2,6-dihydroxy-4-{6-hydroxy-7-[(2E)-4-hydroxy-3-methylbut-2-en-1-yl]-1-benzofuran-2-yl}phenyl)-6-(2,4-dihydroxyphenyl)-4-methylcyclohex-3-ene-1-carboxylic acid = 6-[(2-{4-[6-carboxy-5-(2,4-dihydroxyphenyl)-3-methylcyclohex-2-en-1-yl]-3,5-dihydroxyphenyl}-7-[(2E)-4-hydroxy-3-methylbut-2-en-1-yl]-1-benzofuran-6-yl)oxy]-3,4,5-trihydroxyoxane-2-carboxylic acid
2-(2,6-dihydroxy-4-{6-hydroxy-7-[(2E)-4-hydroxy-3-methylbut-2-en-1-yl]-1-benzofuran-2-yl}phenyl)-6-(2,4-dihydroxyphenyl)-4-methylcyclohex-3-ene-1-carboxylic acid = 6-[2-(2,6-dihydroxy-4-{6-hydroxy-7-[(2E)-4-hydroxy-3-methylbut-2-en-1-yl]-1-benzofuran-2-yl}phenyl)-6-(2,4-dihydroxyphenyl)-4-methylcyclohex-3-ene-1-carbonyloxy]-3,4,5-trihydroxyoxane-2-carboxylic acid
2-(2,6-dihydroxy-4-{6-hydroxy-7-[(2E)-4-hydroxy-3-methylbut-2-en-1-yl]-1-benzofuran-2-yl}phenyl)-6-(2,4-dihydroxyphenyl)-4-methylcyclohex-3-ene-1-carboxylic acid = 2-(2,6-dihydroxy-4-{6-hydroxy-7-[(2E)-3-methyl-4-(sulfooxy)but-2-en-1-yl]-1-benzofuran-2-yl}phenyl)-6-(2,4-dihydroxyphenyl)-4-methylcyclohex-3-ene-1-carboxylic acid
2-{2,6-dihydroxy-4-[6-hydroxy-7-(3-methylbut-2-en-1-yl)-1-benzofuran-2-yl]phenyl}-6-(2,4-dihydroxyphenyl)-6-hydroxy-4-methylcyclohex-3-ene-1-carboxylic acid = 6-{2-[6-carboxy-5-(2,4-dihydroxyphenyl)-5-hydroxy-3-methylcyclohex-2-en-1-yl]-3-hydroxy-5-[6-hydroxy-7-(3-methylbut-2-en-1-yl)-1-benzofuran-2-yl]phenoxy}-3,4,5-trihydroxyoxane-2-carboxylic acid
2-{2,6-dihydroxy-4-[6-hydroxy-7-(3-methylbut-2-en-1-yl)-1-benzofuran-2-yl]phenyl}-6-(2,4-dihydroxyphenyl)-6-hydroxy-4-methylcyclohex-3-ene-1-carboxylic acid = 6-[4-(6-carboxy-5-{2,6-dihydroxy-4-[6-hydroxy-7-(3-methylbut-2-en-1-yl)-1-benzofuran-2-yl]phenyl}-1-hydroxy-3-methylcyclohex-3-en-1-yl)-3-hydroxyphenoxy]-3,4,5-trihydroxyoxane-2-carboxylic acid
2-{2,6-dihydroxy-4-[6-hydroxy-7-(3-methylbut-2-en-1-yl)-1-benzofuran-2-yl]phenyl}-6-(2,4-dihydroxyphenyl)-6-hydroxy-4-methylcyclohex-3-ene-1-carboxylic acid = 6-[2-(6-carboxy-5-{2,6-dihydroxy-4-[6-hydroxy-7-(3-methylbut-2-en-1-yl)-1-benzofuran-2-yl]phenyl}-1-hydroxy-3-methylcyclohex-3-en-1-yl)-5-hydroxyphenoxy]-3,4,5-trihydroxyoxane-2-carboxylic acid
2-{2,6-dihydroxy-4-[6-hydroxy-7-(3-methylbut-2-en-1-yl)-1-benzofuran-2-yl]phenyl}-6-(2,4-dihydroxyphenyl)-6-hydroxy-4-methylcyclohex-3-ene-1-carboxylic acid = 6-[(2-{4-[6-carboxy-5-(2,4-dihydroxyphenyl)-5-hydroxy-3-methylcyclohex-2-en-1-yl]-3,5-dihydroxyphenyl}-7-(3-methylbut-2-en-1-yl)-1-benzofuran-6-yl)oxy]-3,4,5-trihydroxyoxane-2-carboxylic acid
2-{2,6-dihydroxy-4-[6-hydroxy-7-(3-methylbut-2-en-1-yl)-1-benzofuran-2-yl]phenyl}-6-(2,4-dihydroxyphenyl)-6-hydroxy-4-methylcyclohex-3-ene-1-carboxylic acid = 6-(2-{2,6-dihydroxy-4-[6-hydroxy-7-(3-methylbut-2-en-1-yl)-1-benzofuran-2-yl]phenyl}-6-(2,4-dihydroxyphenyl)-6-hydroxy-4-methylcyclohex-3-ene-1-carbonyloxy)-3,4,5-trihydroxyoxane-2-carboxylic acid
6-(2,4-dihydroxyphenyl)-2-(4-{7-[(3,3-dimethyloxiran-2-yl)methyl]-6-hydroxy-1-benzofuran-2-yl}-2,6-dihydroxyphenyl)-4-methylcyclohex-3-ene-1-carboxylic acid = 6-{2-[6-carboxy-5-(2,4-dihydroxyphenyl)-3-methylcyclohex-2-en-1-yl]-5-{7-[(3,3-dimethyloxiran-2-yl)methyl]-6-hydroxy-1-benzofuran-2-yl}-3-hydroxyphenoxy}-3,4,5-trihydroxyoxane-2-carboxylic acid
6-(2,4-dihydroxyphenyl)-2-(4-{7-[(3,3-dimethyloxiran-2-yl)methyl]-6-hydroxy-1-benzofuran-2-yl}-2,6-dihydroxyphenyl)-4-methylcyclohex-3-ene-1-carboxylic acid = 6-{4-[6-carboxy-5-(4-{7-[(3,3-dimethyloxiran-2-yl)methyl]-6-hydroxy-1-benzofuran-2-yl}-2,6-dihydroxyphenyl)-3-methylcyclohex-3-en-1-yl]-3-hydroxyphenoxy}-3,4,5-trihydroxyoxane-2-carboxylic acid
6-(2,4-dihydroxyphenyl)-2-(4-{7-[(3,3-dimethyloxiran-2-yl)methyl]-6-hydroxy-1-benzofuran-2-yl}-2,6-dihydroxyphenyl)-4-methylcyclohex-3-ene-1-carboxylic acid = 6-{2-[6-carboxy-5-(4-{7-[(3,3-dimethyloxiran-2-yl)methyl]-6-hydroxy-1-benzofuran-2-yl}-2,6-dihydroxyphenyl)-3-methylcyclohex-3-en-1-yl]-5-hydroxyphenoxy}-3,4,5-trihydroxyoxane-2-carboxylic acid
6-(2,4-dihydroxyphenyl)-2-(4-{7-[(3,3-dimethyloxiran-2-yl)methyl]-6-hydroxy-1-benzofuran-2-yl}-2,6-dihydroxyphenyl)-4-methylcyclohex-3-ene-1-carboxylic acid = 6-[(2-{4-[6-carboxy-5-(2,4-dihydroxyphenyl)-3-methylcyclohex-2-en-1-yl]-3,5-dihydroxyphenyl}-7-[(3,3-dimethyloxiran-2-yl)methyl]-1-benzofuran-6-yl)oxy]-3,4,5-trihydroxyoxane-2-carboxylic acid
6-(2,4-dihydroxyphenyl)-2-(4-{7-[(3,3-dimethyloxiran-2-yl)methyl]-6-hydroxy-1-benzofuran-2-yl}-2,6-dihydroxyphenyl)-4-methylcyclohex-3-ene-1-carboxylic acid = 6-[6-(2,4-dihydroxyphenyl)-2-(4-{7-[(3,3-dimethyloxiran-2-yl)methyl]-6-hydroxy-1-benzofuran-2-yl}-2,6-dihydroxyphenyl)-4-methylcyclohex-3-ene-1-carbonyloxy]-3,4,5-trihydroxyoxane-2-carboxylic acid
2-{2,6-dihydroxy-4-[6-hydroxy-7-(3-methylbut-2-en-1-yl)-1-benzofuran-2-yl]phenyl}-4-(2,4-dihydroxyphenyl)-6-methyl-7-oxabicyclo[4.1.0]heptane-3-carboxylic acid = 2-{2-[(6-carboxy-3,4,5-trihydroxyoxan-2-yl)oxy]-6-hydroxy-4-[6-hydroxy-7-(3-methylbut-2-en-1-yl)-1-benzofuran-2-yl]phenyl}-4-(2,4-dihydroxyphenyl)-6-methyl-7-oxabicyclo[4.1.0]heptane-3-carboxylic acid
2-{2,6-dihydroxy-4-[6-hydroxy-7-(3-methylbut-2-en-1-yl)-1-benzofuran-2-yl]phenyl}-4-(2,4-dihydroxyphenyl)-6-methyl-7-oxabicyclo[4.1.0]heptane-3-carboxylic acid = 4-{4-[(6-carboxy-3,4,5-trihydroxyoxan-2-yl)oxy]-2-hydroxyphenyl}-2-{2,6-dihydroxy-4-[6-hydroxy-7-(3-methylbut-2-en-1-yl)-1-benzofuran-2-yl]phenyl}-6-methyl-7-oxabicyclo[4.1.0]heptane-3-carboxylic acid
2-{2,6-dihydroxy-4-[6-hydroxy-7-(3-methylbut-2-en-1-yl)-1-benzofuran-2-yl]phenyl}-4-(2,4-dihydroxyphenyl)-6-methyl-7-oxabicyclo[4.1.0]heptane-3-carboxylic acid = 4-{2-[(6-carboxy-3,4,5-trihydroxyoxan-2-yl)oxy]-4-hydroxyphenyl}-2-{2,6-dihydroxy-4-[6-hydroxy-7-(3-methylbut-2-en-1-yl)-1-benzofuran-2-yl]phenyl}-6-methyl-7-oxabicyclo[4.1.0]heptane-3-carboxylic acid
2-{2,6-dihydroxy-4-[6-hydroxy-7-(3-methylbut-2-en-1-yl)-1-benzofuran-2-yl]phenyl}-4-(2,4-dihydroxyphenyl)-6-methyl-7-oxabicyclo[4.1.0]heptane-3-carboxylic acid = 2-(4-{6-[(6-carboxy-3,4,5-trihydroxyoxan-2-yl)oxy]-7-(3-methylbut-2-en-1-yl)-1-benzofuran-2-yl}-2,6-dihydroxyphenyl)-4-(2,4-dihydroxyphenyl)-6-methyl-7-oxabicyclo[4.1.0]heptane-3-carboxylic acid
2-{2,6-dihydroxy-4-[6-hydroxy-7-(3-methylbut-2-en-1-yl)-1-benzofuran-2-yl]phenyl}-4-(2,4-dihydroxyphenyl)-6-methyl-7-oxabicyclo[4.1.0]heptane-3-carboxylic acid = 6-(2-{2,6-dihydroxy-4-[6-hydroxy-7-(3-methylbut-2-en-1-yl)-1-benzofuran-2-yl]phenyl}-4-(2,4-dihydroxyphenyl)-6-methyl-7-oxabicyclo[4.1.0]heptane-3-carbonyloxy)-3,4,5-trihydroxyoxane-2-carboxylic acid
6-(2,4-dihydroxyphenyl)-4-methyl-2-{2,3,6-trihydroxy-4-[6-hydroxy-7-(3-methylbut-2-en-1-yl)-1-benzofuran-2-yl]phenyl}cyclohex-3-ene-1-carboxylic acid = 6-{3-[6-carboxy-5-(2,4-dihydroxyphenyl)-3-methylcyclohex-2-en-1-yl]-2,4-dihydroxy-6-[6-hydroxy-7-(3-methylbut-2-en-1-yl)-1-benzofuran-2-yl]phenoxy}-3,4,5-trihydroxyoxane-2-carboxylic acid
6-(2,4-dihydroxyphenyl)-4-methyl-2-{2,3,6-trihydroxy-4-[6-hydroxy-7-(3-methylbut-2-en-1-yl)-1-benzofuran-2-yl]phenyl}cyclohex-3-ene-1-carboxylic acid = 6-{2-[6-carboxy-5-(2,4-dihydroxyphenyl)-3-methylcyclohex-2-en-1-yl]-3,6-dihydroxy-5-[6-hydroxy-7-(3-methylbut-2-en-1-yl)-1-benzofuran-2-yl]phenoxy}-3,4,5-trihydroxyoxane-2-carboxylic acid
6-(2,4-dihydroxyphenyl)-4-methyl-2-{2,3,6-trihydroxy-4-[6-hydroxy-7-(3-methylbut-2-en-1-yl)-1-benzofuran-2-yl]phenyl}cyclohex-3-ene-1-carboxylic acid = 6-[4-(6-carboxy-3-methyl-5-{2,3,6-trihydroxy-4-[6-hydroxy-7-(3-methylbut-2-en-1-yl)-1-benzofuran-2-yl]phenyl}cyclohex-3-en-1-yl)-3-hydroxyphenoxy]-3,4,5-trihydroxyoxane-2-carboxylic acid
6-(2,4-dihydroxyphenyl)-4-methyl-2-{2,3,6-trihydroxy-4-[6-hydroxy-7-(3-methylbut-2-en-1-yl)-1-benzofuran-2-yl]phenyl}cyclohex-3-ene-1-carboxylic acid = 6-[2-(6-carboxy-3-methyl-5-{2,3,6-trihydroxy-4-[6-hydroxy-7-(3-methylbut-2-en-1-yl)-1-benzofuran-2-yl]phenyl}cyclohex-3-en-1-yl)-5-hydroxyphenoxy]-3,4,5-trihydroxyoxane-2-carboxylic acid
6-(2,4-dihydroxyphenyl)-4-methyl-2-{2,3,6-trihydroxy-4-[6-hydroxy-7-(3-methylbut-2-en-1-yl)-1-benzofuran-2-yl]phenyl}cyclohex-3-ene-1-carboxylic acid = 6-{2-[6-carboxy-5-(2,4-dihydroxyphenyl)-3-methylcyclohex-2-en-1-yl]-3,4-dihydroxy-5-[6-hydroxy-7-(3-methylbut-2-en-1-yl)-1-benzofuran-2-yl]phenoxy}-3,4,5-trihydroxyoxane-2-carboxylic acid
6-(2,4-dihydroxyphenyl)-4-methyl-2-{2,3,6-trihydroxy-4-[6-hydroxy-7-(3-methylbut-2-en-1-yl)-1-benzofuran-2-yl]phenyl}cyclohex-3-ene-1-carboxylic acid = 6-[(2-{4-[6-carboxy-5-(2,4-dihydroxyphenyl)-3-methylcyclohex-2-en-1-yl]-2,3,5-trihydroxyphenyl}-7-(3-methylbut-2-en-1-yl)-1-benzofuran-6-yl)oxy]-3,4,5-trihydroxyoxane-2-carboxylic acid
6-(2,4-dihydroxyphenyl)-4-methyl-2-{2,3,6-trihydroxy-4-[6-hydroxy-7-(3-methylbut-2-en-1-yl)-1-benzofuran-2-yl]phenyl}cyclohex-3-ene-1-carboxylic acid = 6-[6-(2,4-dihydroxyphenyl)-4-methyl-2-{2,3,6-trihydroxy-4-[6-hydroxy-7-(3-methylbut-2-en-1-yl)-1-benzofuran-2-yl]phenyl}cyclohex-3-ene-1-carbonyloxy]-3,4,5-trihydroxyoxane-2-carboxylic acid
6-(2,4-dihydroxyphenyl)-4-methyl-2-{2,3,6-trihydroxy-4-[6-hydroxy-7-(3-methylbut-2-en-1-yl)-1-benzofuran-2-yl]phenyl}cyclohex-3-ene-1-carboxylic acid = 2-{2,6-dihydroxy-4-[6-hydroxy-7-(3-methylbut-2-en-1-yl)-1-benzofuran-2-yl]-3-methoxyphenyl}-6-(2,4-dihydroxyphenyl)-4-methylcyclohex-3-ene-1-carboxylic acid
2-{2,6-dihydroxy-4-[6-hydroxy-7-(3-methylbut-2-en-1-yl)-1-benzofuran-2-yl]phenyl}-4-methyl-6-(2,4,5-trihydroxyphenyl)cyclohex-3-ene-1-carboxylic acid = 6-[5-(6-carboxy-5-{2,6-dihydroxy-4-[6-hydroxy-7-(3-methylbut-2-en-1-yl)-1-benzofuran-2-yl]phenyl}-3-methylcyclohex-3-en-1-yl)-2,4-dihydroxyphenoxy]-3,4,5-trihydroxyoxane-2-carboxylic acid
2-{2,6-dihydroxy-4-[6-hydroxy-7-(3-methylbut-2-en-1-yl)-1-benzofuran-2-yl]phenyl}-4-methyl-6-(2,4,5-trihydroxyphenyl)cyclohex-3-ene-1-carboxylic acid = 6-{2-[6-carboxy-3-methyl-5-(2,4,5-trihydroxyphenyl)cyclohex-2-en-1-yl]-3-hydroxy-5-[6-hydroxy-7-(3-methylbut-2-en-1-yl)-1-benzofuran-2-yl]phenoxy}-3,4,5-trihydroxyoxane-2-carboxylic acid
2-{2,6-dihydroxy-4-[6-hydroxy-7-(3-methylbut-2-en-1-yl)-1-benzofuran-2-yl]phenyl}-4-methyl-6-(2,4,5-trihydroxyphenyl)cyclohex-3-ene-1-carboxylic acid = 6-[4-(6-carboxy-5-{2,6-dihydroxy-4-[6-hydroxy-7-(3-methylbut-2-en-1-yl)-1-benzofuran-2-yl]phenyl}-3-methylcyclohex-3-en-1-yl)-2,5-dihydroxyphenoxy]-3,4,5-trihydroxyoxane-2-carboxylic acid
2-{2,6-dihydroxy-4-[6-hydroxy-7-(3-methylbut-2-en-1-yl)-1-benzofuran-2-yl]phenyl}-4-methyl-6-(2,4,5-trihydroxyphenyl)cyclohex-3-ene-1-carboxylic acid = 6-[2-(6-carboxy-5-{2,6-dihydroxy-4-[6-hydroxy-7-(3-methylbut-2-en-1-yl)-1-benzofuran-2-yl]phenyl}-3-methylcyclohex-3-en-1-yl)-4,5-dihydroxyphenoxy]-3,4,5-trihydroxyoxane-2-carboxylic acid
2-{2,6-dihydroxy-4-[6-hydroxy-7-(3-methylbut-2-en-1-yl)-1-benzofuran-2-yl]phenyl}-4-methyl-6-(2,4,5-trihydroxyphenyl)cyclohex-3-ene-1-carboxylic acid = 6-[(2-{4-[6-carboxy-3-methyl-5-(2,4,5-trihydroxyphenyl)cyclohex-2-en-1-yl]-3,5-dihydroxyphenyl}-7-(3-methylbut-2-en-1-yl)-1-benzofuran-6-yl)oxy]-3,4,5-trihydroxyoxane-2-carboxylic acid
2-{2,6-dihydroxy-4-[6-hydroxy-7-(3-methylbut-2-en-1-yl)-1-benzofuran-2-yl]phenyl}-4-methyl-6-(2,4,5-trihydroxyphenyl)cyclohex-3-ene-1-carboxylic acid = 6-(2-{2,6-dihydroxy-4-[6-hydroxy-7-(3-methylbut-2-en-1-yl)-1-benzofuran-2-yl]phenyl}-4-methyl-6-(2,4,5-trihydroxyphenyl)cyclohex-3-ene-1-carbonyloxy)-3,4,5-trihydroxyoxane-2-carboxylic acid
2-{2,6-dihydroxy-4-[6-hydroxy-7-(3-methylbut-2-en-1-yl)-1-benzofuran-2-yl]phenyl}-4-methyl-6-(2,4,5-trihydroxyphenyl)cyclohex-3-ene-1-carboxylic acid = 2-{2,6-dihydroxy-4-[6-hydroxy-7-(3-methylbut-2-en-1-yl)-1-benzofuran-2-yl]phenyl}-6-(2,4-dihydroxy-5-methoxyphenyl)-4-methylcyclohex-3-ene-1-carboxylic acid
2-{2,6-dihydroxy-4-[6-hydroxy-7-(3-methylbut-2-en-1-yl)-1-benzofuran-2-yl]phenyl}-6-(2,4-dihydroxyphenyl)-1-hydroxy-4-methylcyclohex-3-ene-1-carboxylic acid = 6-{2-[6-carboxy-5-(2,4-dihydroxyphenyl)-6-hydroxy-3-methylcyclohex-2-en-1-yl]-3-hydroxy-5-[6-hydroxy-7-(3-methylbut-2-en-1-yl)-1-benzofuran-2-yl]phenoxy}-3,4,5-trihydroxyoxane-2-carboxylic acid
2-{2,6-dihydroxy-4-[6-hydroxy-7-(3-methylbut-2-en-1-yl)-1-benzofuran-2-yl]phenyl}-6-(2,4-dihydroxyphenyl)-1-hydroxy-4-methylcyclohex-3-ene-1-carboxylic acid = 6-[4-(6-carboxy-5-{2,6-dihydroxy-4-[6-hydroxy-7-(3-methylbut-2-en-1-yl)-1-benzofuran-2-yl]phenyl}-6-hydroxy-3-methylcyclohex-3-en-1-yl)-3-hydroxyphenoxy]-3,4,5-trihydroxyoxane-2-carboxylic acid
2-{2,6-dihydroxy-4-[6-hydroxy-7-(3-methylbut-2-en-1-yl)-1-benzofuran-2-yl]phenyl}-6-(2,4-dihydroxyphenyl)-1-hydroxy-4-methylcyclohex-3-ene-1-carboxylic acid = 6-[2-(6-carboxy-5-{2,6-dihydroxy-4-[6-hydroxy-7-(3-methylbut-2-en-1-yl)-1-benzofuran-2-yl]phenyl}-6-hydroxy-3-methylcyclohex-3-en-1-yl)-5-hydroxyphenoxy]-3,4,5-trihydroxyoxane-2-carboxylic acid
2-{2,6-dihydroxy-4-[6-hydroxy-7-(3-methylbut-2-en-1-yl)-1-benzofuran-2-yl]phenyl}-6-(2,4-dihydroxyphenyl)-1-hydroxy-4-methylcyclohex-3-ene-1-carboxylic acid = 6-[(2-{4-[6-carboxy-5-(2,4-dihydroxyphenyl)-6-hydroxy-3-methylcyclohex-2-en-1-yl]-3,5-dihydroxyphenyl}-7-(3-methylbut-2-en-1-yl)-1-benzofuran-6-yl)oxy]-3,4,5-trihydroxyoxane-2-carboxylic acid
2-{2,6-dihydroxy-4-[6-hydroxy-7-(3-methylbut-2-en-1-yl)-1-benzofuran-2-yl]phenyl}-6-(2,4-dihydroxyphenyl)-1-hydroxy-4-methylcyclohex-3-ene-1-carboxylic acid = 6-(2-{2,6-dihydroxy-4-[6-hydroxy-7-(3-methylbut-2-en-1-yl)-1-benzofuran-2-yl]phenyl}-6-(2,4-dihydroxyphenyl)-1-hydroxy-4-methylcyclohex-3-ene-1-carbonyloxy)-3,4,5-trihydroxyoxane-2-carboxylic acid
2-{6-[2,4-dihydroxy-3-(3-methylbut-2-en-1-yl)benzoyl]-5-(2,4-dihydroxyphenyl)-3-(hydroxymethyl)cyclohex-2-en-1-yl}-5-[(E)-2-(2,4-dihydroxyphenyl)ethenyl]benzene-1,3-diol = 6-{6-[6-(2,4-dihydroxyphenyl)-2-{4-[(E)-2-(2,4-dihydroxyphenyl)ethenyl]-2,6-dihydroxyphenyl}-4-(hydroxymethyl)cyclohex-3-ene-1-carbonyl]-3-hydroxy-2-(3-methylbut-2-en-1-yl)phenoxy}-3,4,5-trihydroxyoxane-2-carboxylic acid
2-{6-[2,4-dihydroxy-3-(3-methylbut-2-en-1-yl)benzoyl]-5-(2,4-dihydroxyphenyl)-3-(hydroxymethyl)cyclohex-2-en-1-yl}-5-[(E)-2-(2,4-dihydroxyphenyl)ethenyl]benzene-1,3-diol = 6-(4-{6-[2,4-dihydroxy-3-(3-methylbut-2-en-1-yl)benzoyl]-5-{4-[(E)-2-(2,4-dihydroxyphenyl)ethenyl]-2,6-dihydroxyphenyl}-3-(hydroxymethyl)cyclohex-3-en-1-yl}-3-hydroxyphenoxy)-3,4,5-trihydroxyoxane-2-carboxylic acid
2-{6-[2,4-dihydroxy-3-(3-methylbut-2-en-1-yl)benzoyl]-5-(2,4-dihydroxyphenyl)-3-(hydroxymethyl)cyclohex-2-en-1-yl}-5-[(E)-2-(2,4-dihydroxyphenyl)ethenyl]benzene-1,3-diol = 6-(2-{6-[2,4-dihydroxy-3-(3-methylbut-2-en-1-yl)benzoyl]-5-{4-[(E)-2-(2,4-dihydroxyphenyl)ethenyl]-2,6-dihydroxyphenyl}-3-(hydroxymethyl)cyclohex-3-en-1-yl}-5-hydroxyphenoxy)-3,4,5-trihydroxyoxane-2-carboxylic acid
2-{6-[2,4-dihydroxy-3-(3-methylbut-2-en-1-yl)benzoyl]-5-(2,4-dihydroxyphenyl)-3-(hydroxymethyl)cyclohex-2-en-1-yl}-5-[(E)-2-(2,4-dihydroxyphenyl)ethenyl]benzene-1,3-diol = 6-(2-{6-[2,4-dihydroxy-3-(3-methylbut-2-en-1-yl)benzoyl]-5-(2,4-dihydroxyphenyl)-3-(hydroxymethyl)cyclohex-2-en-1-yl}-5-[(E)-2-(2,4-dihydroxyphenyl)ethenyl]-3-hydroxyphenoxy)-3,4,5-trihydroxyoxane-2-carboxylic acid